Organism: Saccharopolyspora erythraea (strain ATCC 11635 / DSM 40517 / JCM 4748 / NBRC 13426 / NCIMB 8594 / NRRL 2338)

Sub-pathway: CoA from (R)-pantothenate
Step 1 of 5: Type III pantothenate kinase, gene coaX (SACE_0408), UniProt A4F6T2, EC 2.7.1.33
  (R)-pantothenate + ATP = (R)-4'-phosphopantothenate + ADP + H(+) [RHEA:16373]
  Cofactors: NH4(+), K(+)
  Location: Cytoplasm
  Function: Catalyzes the phosphorylation of pantothenate (Pan), the first step in CoA biosynthesis.
  Evidence for the pathway: by sequence model

Pathway: coenzyme A biosynthesis (cofactor biosynthesis) in Saccharopolyspora erythraea (strain ATCC 11635 / DSM 40517 / JCM 4748 / NBRC 13426 / NCIMB 8594 / NRRL 2338).
